TBX2: innate immunity interactions
Curated in InnateDB. Organism: Homo sapiens.

- EGR1 interacts with TBX2 (physical association; EGR1 dna). anti bait coimmunoprecipitation, epithelial cell, breast adenocarcinoma cell line, PMID 20348948; affinity chromatography technology, PMID 20348948
- NDRG1 interacts with TBX2 (transcriptional regulation; NDRG1 dna). chromatin immunoprecipitation assay, epithelial cell, breast adenocarcinoma cell line, PMID 20348948